Pathway: L-glutamate biosynthesis via GLT pathway
Organism: Spinacia oleracea (Spinach)

Class: Amino-acid biosynthesis

Sub-pathway: L-glutamate from 2-oxoglutarate and L-glutamine (ferredoxin route)
Step 1 of 1: Ferredoxin-dependent glutamate synthase, chloroplastic, gene FdGOGAT, UniProt Q43155, EC 1.4.7.1
  L-glutamine + 2 reduced [2Fe-2S]-[ferredoxin] + 2-oxoglutarate + 2 H(+) => 2 oxidized [2Fe-2S]-[ferredoxin] + 2 L-glutamate [RHEA:12128] PMID:9507092
  Cofactors: [3Fe-4S] cluster, FMN
  Regulation: Inhibited by N-bromosuccinimide, which is specific for modification of tryptophan residues probably involved in the electron transfer from ferredoxin.
  Location: Plastid, chloroplast stroma
  Function: Catalyzes the reductive conversion of 2-oxoglutarate plus glutamine to two molecules of glutamate, using reduced ferredoxin as the electron donor (PubMed:9507092). Contains one FMN but no FAD (PubMed:8651698). The FMN-binding domain is also involved in the delivery of sulfite to the reaction center of SQD1 (PubMed:15752726).
  Evidence for the pathway: curator inference
